Enalapril
Oryctolagus cuniculus, Comparative Toxicogenomics Database, MeSH D004656

Enalapril results in increased activity of protein:
- SLC15A1 (PMID 18713951)

Enalapril results in decreased susceptibility to protein:
- VEGFA (PMID 20431722)

Interactions in context:
- Enalapril promotes the reaction [bradykinin, Sar-(D-Phe(8))des-Arg(9) binds to and results in increased activity of BDKRB1 protein] (PMID 17931716)
